D-Glucose 6-phosphate = D-Fructose 6-phosphate ( Glycolysis and Gluconeogenesis )
Source: INOH, through Pathway Commons. Organism: Homo sapiens.
Pathway Commons derived these pairs by rule from the database's reactions. Any PMIDs belong to those reactions, and may not test the pair. Where INOH names a whole class, such as kinases, every member is listed, tested or not.

Network:
Each of D-Fructose 6-phosphate, D-glucopyranose 6-phosphate is consumed under control of GPI.
D-Fructose 6-phosphate is used to produce D-glucopyranose 6-phosphate.
D-glucopyranose 6-phosphate is used to produce D-Fructose 6-phosphate.
GPI controls production of D-Fructose 6-phosphate, D-glucopyranose 6-phosphate.

Genes (1): GPI
Small molecules (2): D-Fructose 6-phosphate; D-glucopyranose 6-phosphate